TRNA modification in Buchnera aphidicola subsp. Schizaphis graminum (strain Sg)

Class: tRNA modification

Member: Sulfur carrier protein TusA, gene tusA (BUsg_432), UniProt Q8K9B6
  Location: Cytoplasm
  Function: Sulfur carrier protein involved in sulfur trafficking in the cell. Part of a sulfur-relay system required for 2-thiolation during synthesis of 2-thiouridine of the modified wobble base 5-methylaminomethyl-2-thiouridine (mnm(5)s(2)U) in tRNA. Interacts with IscS and stimulates its cysteine desulfurase activity. Accepts an activated sulfur from IscS, which is then transferred to TusD, and thus determines the direction of sulfur flow from IscS to 2-thiouridine formation. Also appears to be involved in sulfur transfer for the biosynthesis of molybdopterin.
  Evidence for the pathway: by sequence model
